Organism: Yersinia pseudotuberculosis serotype O:1b (strain IP 31758)

Sub-pathway: CO(2) and NH(3) from urea (urease route)
Step 1 of 1: Urease subunit gamma, gene ureA (YpsIP31758_1077), UniProt A7FFN0, EC 3.5.1.5
  urea + 2 H2O + H(+) = hydrogencarbonate + 2 NH4(+) [RHEA:20557]
  Location: Cytoplasm
  Evidence for the pathway: by sequence model
Step 1 of 1: Urease subunit beta, gene ureB (YpsIP31758_1078), UniProt A7FFN1, EC 3.5.1.5
  urea + 2 H2O + H(+) = hydrogencarbonate + 2 NH4(+) [RHEA:20557]
  Location: Cytoplasm
  Evidence for the pathway: by sequence model
Step 1 of 1: Urease subunit alpha, gene ureC (YpsIP31758_1079), UniProt A7FFN2, EC 3.5.1.5
  urea + 2 H2O + H(+) = hydrogencarbonate + 2 NH4(+) [RHEA:20557]
  Cofactors: Ni cation
  Location: Cytoplasm
  Evidence for the pathway: by sequence model

Pathway: urea degradation (nitrogen metabolism) in Yersinia pseudotuberculosis serotype O:1b (strain IP 31758).
